Curated chemical-gene interactions, Comparative Toxicogenomics Database
Organism: organism not stated

The compound results in decreased susceptibility to protein modified form:
- AGT (PMID 14559857)

The compound results in decreased activity of protein:
- PTAFR (PMID 14559857)

Interactions in context:
- the compound inhibits the reaction [AGT protein modified form results in increased abundance of Reactive Oxygen Species] (PMID 14559857)
- the compound inhibits the reaction [AGT protein modified form results in increased expression of SELP protein] (PMID 14559857)

Compound: stephenanthrine (MeSH C049411)
